Organism: Homo sapiens (Human)

Member: Iron-sulfur cluster co-chaperone protein HscB, gene HSCB, UniProt Q8IWL3
  Location: [Iron-sulfur cluster co-chaperone protein HscB, cytoplasmic]: Cytoplasm. [Iron-sulfur cluster co-chaperone protein HscB, mitochondrial]: Mitochondrion
  Function: [Iron-sulfur cluster co-chaperone protein HscB, mitochondrial]: Acts as a co-chaperone in iron-sulfur cluster assembly in mitochondria (PubMed:20668094). Required for incorporation of iron-sulfur clusters into SDHB, the iron-sulfur protein subunit of succinate dehydrogenase that is involved in complex II of the mitochondrial electron transport chain (PubMed:26749241). Recruited to SDHB by interaction with SDHAF1 which first binds SDHB and then recruits the iron-sulfur transfer complex formed by HSC20, HSPA9 and ISCU through direct binding to HSC20 (PubMed:26749241). Plays an essential role in hematopoiesis (By similarity).
  Function: [Iron-sulfur cluster co-chaperone protein HscB, cytoplasmic]: Acts as a co-chaperone in iron-sulfur cluster assembly in the cytoplasm (PubMed:29309586). Also mediates complex formation between components of the cytosolic iron-sulfur biogenesis pathway and the CIA targeting complex composed of CIAO1, DIPK1B/FAM69B and MMS19 by binding directly to the scaffold protein ISCU and to CIAO1 (PubMed:29309586). This facilitates iron-sulfur cluster insertion into a number of cytoplasmic and nuclear proteins including POLD1, ELP3, DPYD and PPAT (PubMed:29309586).
Member: LYR motif-containing protein 4, gene LYRM4, UniProt Q9HD34
  Location: Mitochondrion. Nucleus
  Function: Stabilizing factor, of the core iron-sulfur cluster (ISC) assembly complex, that regulates, in association with NDUFAB1, the stability and the cysteine desulfurase activity of NFS1 and participates in the [2Fe-2S] clusters assembly on the scaffolding protein ISCU (PubMed:17331979, PubMed:31664822). The core iron-sulfur cluster (ISC) assembly complex is involved in the de novo synthesis of a [2Fe-2S] cluster, the first step of the mitochondrial iron-sulfur protein biogenesis. This process is initiated by the cysteine desulfurase complex (NFS1:LYRM4:NDUFAB1) that produces persulfide which is delivered on the scaffold protein ISCU in a FXN-dependent manner. Then this complex is stabilized by FDX2 which provides reducing equivalents to accomplish the [2Fe-2S] cluster assembly. Finally, the [2Fe-2S] cluster is transferred from ISCU to chaperone proteins, including HSCB, HSPA9 and GLRX5 (By similarity). May also participates in the iron-sulfur protein biogenesis in the cytoplasm through its interaction with the cytoplasmic form of NFS1 (PubMed:19454487).
  Evidence for the pathway: experimental (PMID:17331979, PMID:31664822)

Pathway: iron-sulfur cluster biosynthesis (cofactor biosynthesis) in Homo sapiens (Human).
